acetyl-CoA:D-amino-acid N-acetyltransferase
KEGG reaction R02191

[Equation]
Acetyl-CoA + D-Amino acid <=> CoA + N-Acetyl-D-amino acid

[Compounds]
* CoA (C00010, C21H36N7O16P3S)
* Acetyl-CoA (C00024, C23H38N7O17P3S)
* D-Amino acid (C00405, C2H4NO2R)
* N-Acetyl-D-amino acid (C03135, C4H6NO3R)

[Substrate-product pairs]
* CoA / Acetyl-CoA (RC00004)
* D-Amino acid / N-Acetyl-D-amino acid (RC00064)

[Enzymes]
* D-amino-acid N-acetyltransferase (EC 2.3.1.36)

[Cross-references]
* RHEA: 20707
